SynGO synapse annotation of Frmpd4
GO-CAM causal activity model. Organism: Rattus norvegicus.
Rationale: Fig.1: "Interaction between PSD-95 and Preso" - "These results suggest that PSD-95 promotes synaptic localization of Preso through their PDZ interaction." Fig.2: "Expression patterns of Preso mRNAs and proteins" - "Preso proteins were detected in various subcellular fractions of rat brain, including crude synaptosomes (P2), cytosol (S3), and light membranes (P3) (Fig. 2H). The upper, but not the lower, Preso band was enriched in postsynaptic density (PSD) fractions including the PSD III fraction (Fig. 2I), indicative of a very tight association with the PSD.". Experimental description: - "Cultured hippocampal neurons were prepared from embryonic day 18 rat brain." - Overexpressed FRMPD4; preso is of human species: "For Flag-tagged Preso expression constructs, the following regions of human Preso (KIAA0316) were subcloned into p3xFLAG-CMV7.1 (Sigma)"
Gene products: Frmpd4

Annotated activities:
1. activity of Frmpd4 [cell-based assay, direct assay, electrophysiology assay, immunodetection assay, over expression analysis, patch-clamp recording: PMID 19118189]
   occurs in: postsynaptic density (part of glutamatergic synapse (part of hippocampal formation)) [PMID 19118189]